# gramicidin S synthase 2
KEGG ortholog K16097
Symbol: grsB

## Pathways
* Nonribosomal peptide structures (map01054)

## Functional classification
* KEGG Orthology (KO) > Brite Hierarchies > Protein families: metabolism > Polyketide biosynthesis proteins
* Polyketide biosynthesis proteins > Nonribosomal peptide synthetase (NRPS) > Iterative NRPS > Gramicidin synthetase

## References
* Turgay K et al. Four homologous domains in the primary structure of GrsB are related to domains in a superfamily of adenylate-forming enzymes. Mol Microbiol 6:529-46 (1992) PMID:1560782
